Left side:
- dodecanoyl-CoA [lauroyl-CoA(4−)]: CHEBI:57375; formula C33H54N7O17P3S, charge -4; SMILES CCCCCCCCCCCC(=O)SCCNC(=O)CCNC(=O)[C@H](O)C(C)(C)COP(=O)([O-])OP(=O)([O-])OC[C@H]1O[C@@H](n2cnc3c(N)ncnc32)[C@H](O)[C@@H]1OP(=O)([O-])[O-]
- taurine [taurine zwitterion]: CHEBI:507393; formula C2H7NO3S, charge 0; SMILES [NH3+]CCS(=O)(=O)[O-]
Right side:
- N-dodecanoyl-taurine [N-dodecanoyltaurine(1−)]: CHEBI:132042; formula C14H28NO4S, charge -1; SMILES CCCCCCCCCCCC(=O)NCCS(=O)(=O)[O-]
- CoA [coenzyme A(4−)]: CHEBI:57287; formula C21H32N7O16P3S, charge -4; SMILES CC(C)(COP(=O)([O-])OP(=O)([O-])OC[C@H]1O[C@@H](n2cnc3c(N)ncnc32)[C@H](O)[C@@H]1OP(=O)([O-])[O-])[C@@H](O)C(=O)NCCC(=O)NCCS
- H(+) [hydron]: CHEBI:15378; formula H, charge 1; SMILES [H+]
Reaction SMILES (left to right): CCCCCCCCCCCC(=O)SCCNC(=O)CCNC(=O)[C@H](O)C(C)(C)COP(=O)([O-])OP(=O)([O-])OC[C@H]1O[C@@H](N2C=NC3=C2N=CN=C3N)[C@H](O)[C@@H]1OP(=O)([O-])[O-].[NH3+]CCS(=O)(=O)[O-]>>CCCCCCCCCCCC(=O)NCCS(=O)(=O)[O-].CC(C)(COP(=O)([O-])OP(=O)([O-])OC[C@H]1O[C@@H](N2C=NC3=C2N=CN=C3N)[C@H](O)[C@@H]1OP(=O)([O-])[O-])[C@@H](O)C(=O)NCCC(=O)NCCS.[H+]
Status: approved, chemically balanced.

Enzymes curated in Swiss-Prot (1 proteins, 1 organisms):
- Mus musculus (Mouse): Acnat1, Acyl-coenzyme A amino acid N-acyltransferase 1 (A2AKK5; experimental; PMID:17116739)

Literature: PMID:17116739

These participants make up RHEA:50100: dodecanoyl-CoA + taurine = N-dodecanoyl-taurine + CoA + H(+)
Specific form of: a fatty acyl-CoA + taurine = an N-fatty acyl-taurine + CoA + H(+) (RHEA:50092)
